Regulator: NT5E
Type: protein
Organism: Homo sapiens
Identifier: P21589
Protein name: 5'-nucleotidase

Targets:
NT5E up-regulates the quantity of adenosine (small molecule) by chemical modification. PMID 31461341
NT5E down-regulates the quantity of AMP (small molecule) by chemical modification. PMID 31461341